Pathway figure: Farnesoid-X receptor as a therapeutic target for inflammatory bowel disease and colorectal cancer
Paper: Farnesoid-X receptor as a therapeutic target for inflammatory bowel disease and colorectal cancer. Mengjiao Zhou, et al. Front Pharmacol. 2022;13:1016836. PMC9583386, F1
Automatic matches of the figure's words to Homo sapiens gene names (unchecked): CD80, NLRP3, CD86, CD163, ARG1, NGF
Automatic matches of the figure's words to Mus musculus gene names (unchecked): Cd80, Nlrp3, Cd86, Cd163, Fgf15, Arg1, Ngf

Caption: The different effects of FXR on macrophages and mast cells in an inflammatory response. (A) When bile acid metabolism is abnormal, macrophages are induced to the M1 type, which can promote inflammation and inhibit the regulation of FXR on NLRP3 inflammasome and MCP-1. However, in a normal bile acid metabolism, macrophages are polarized into the M2 type, which can inhibit inflammation and promote the regulation of FXR on NLRP3 inflammasome and MCP-1. (B) When bile acid metabolism is dysregulated, the infiltration of liver mast cells increases along with the increased release of histamine, which can promote the activity of FXR in liver mast cells. This leads to the activation of intestinal FXR/FGF15 signal under the action of enterohepatic circulation, and the infiltration of intestinal mast cells also increases. Activated FXR promotes the P38 MAPK/NF-κB signaling pathway, causing MCs to release more NGF, a mediator that can damage tight junctions in the gut, leading to a breakdown of the intestinal barrier and increased inflammatory response.
